Pathway figure: Immunopathology and Immunopathogenesis of COVID-19, what we know and what we should learn
Paper: Immunopathology and Immunopathogenesis of COVID-19, what we know and what we should learn. Mehdi Shahgolzari, et al. Gene Rep. 2021 Dec;25:101417-101417. PMC8570409, F3
Automatic matches of the figure's words to Homo sapiens gene names (unchecked): TLR4, APC, IL1B, IL18, TLR7, IRF7, IRF3, TLR3, IRF9, MYD88, RIGI, TH, CD4

Caption: Coronavirus immunity cycle. Following SARS-CoV-2 uptake in the endosome and virion degradation the viral antigens are presented in (1) the exogenous pathway, (2) cross-presentation pathway and (3) endogenous pathway; partial genome transcription may provide a source of antigen for priming T-cells by MHC class-1 antigen processing following endogenous pathway. Viral pathogen-associated molecular patterns (PAMPs), using endosomal or cytosolic PRRs, as well as the production of cytokines such as IFN-1, can promote potent cellular mediated immune responses. Structural or nonstructural proteins might be recognized by TLR-4 or inflammasome, leading to the activation of proinflammatory cytokines. Abbreviations: APC, antigen-presenting cells; IFN-1, interferon 1; ssRNA, single-stranded RNA; TBK1, TANK-binding kinase 1.
